2,2',4,4',5,5'-Hexabromodiphenyl ether
KEGG compound C18137
Also called: BDE 153

Properties:
Formula: C12H4Br6O
Exact mass: 637.5362
Mol weight: 643.5836

Cross-references:
CAS: 68631-49-2
PubChem: 96024354
ChEBI: 81534
NIKKAJI: J201.390H
